EC 7.6.2.14: ABC-type aliphatic sulfonate transporter

Reaction catalysed:
- ATP + H2O + aliphatic sulfonate-[sulfonate-binding protein]Side 1 = ADP + phosphate + aliphatic sulfonateSide 2 + [sulfonate-binding protein]Side 1
Other names: aliphatic sulfonate ABC transporter; aliphatic sulfonate transporting ATPase; alkane sulfonate ABC transporter
Comments:
- ATP-binding cassette (ABC) type transporter, characterized by the presence of two similar ATP-binding domains/proteins and two integral membrane domains/proteins.
- The enzyme from the bacterium Escherichia coli K-12 interacts with an extracytoplasmic substrate binding protein and imports a broad range of aliphatic sulfonates for use as a source of sulfur.
Class: Translocases (EC 7.-.-.-) > Catalysing the translocation of other compounds (EC 7.6.-.-) > Linked to the hydrolysis of a nucleoside triphosphate (EC 7.6.2.-)

Swiss-Prot proteins (96 in 69 organisms):
- Acinetobacter baylyi (strain ATCC 33305 / BD413 / ADP1): ssuB (Q6FFZ1)
- Agrobacterium fabrum (strain C58 / ATCC 33970) (Agrobacterium tumefaciens (strain C58)): ssuB1 (Q8U8D6), ssuB2 (Q8U648)
- Albidiferax ferrireducens (strain ATCC BAA-621 / DSM 15236 / T118) (Rhodoferax ferrireducens): ssuB (Q21XJ9)
- Bacillus anthracis: ssuB (Q81P94)
- Bacillus cereus (strain ATCC 10987 / NRS 248): ssuB (Q736E0)
- Bacillus cereus (strain ATCC 14579 / DSM 31 / CCUG 7414 / JCM 2152 / NBRC 15305 / NCIMB 9373 / NCTC 2599 / NRRL B-3711): ssuB (Q81C68)
- Bacillus cereus (strain ZK / E33L): ssuB (Q63A38)
- Bacillus licheniformis (strain ATCC 14580 / DSM 13 / JCM 2505 / CCUG 7422 / NBRC 12200 / NCIMB 9375 / NCTC 10341 / NRRL NRS-1264 / Gibson 46): ssuB (Q65M64)
- Bacillus subtilis (strain 168): ssuB (P97027)
- Bacillus thuringiensis (strain Al Hakam): ssuB (A0RFA4)
- Bacillus thuringiensis subsp. konkukian (strain 97-27): ssuB (Q6HHI7)
- Bradyrhizobium diazoefficiens (strain JCM 10833 / BCRC 13528 / IAM 13628 / NBRC 14792 / USDA 110): ssuB (Q89ER4)
- Burkholderia ambifaria (strain ATCC BAA-244 / DSM 16087 / CCUG 44356 / LMG 19182 / AMMD) (Burkholderia cepacia (strain AMMD)): ssuB (Q0BFQ0)
- Burkholderia cenocepacia (strain HI2424): ssuB1 (A0K739), ssuB2 (A0KE71)
- Burkholderia lata (strain ATCC 17760 / DSM 23089 / LMG 22485 / NCIMB 9086 / R18194 / 383): ssuB1 (Q39GW5), ssuB2 (Q39LW7)
- Burkholderia mallei (strain ATCC 23344): ssuB (Q62K56)
- Burkholderia orbicola (strain AU 1054): ssuB1 (Q1BWL4), ssuB2 (Q1BG75)
- Burkholderia pseudomallei (strain 1710b): ssuB (Q3JSR6)
- Burkholderia pseudomallei (strain K96243): ssuB (Q63TW1)
- Burkholderia thailandensis (strain ATCC 700388 / DSM 13276 / CCUG 48851 / CIP 106301 / E264): ssuB (Q2SVN0)
- Corynebacterium glutamicum (strain ATCC 13032 / DSM 20300 / JCM 1318 / BCRC 11384 / CCUG 27702 / LMG 3730 / NBRC 12168 / NCIMB 10025 / NRRL B-2784 / 534): ssuB (Q8NR42)
- Cupriavidus metallidurans (strain ATCC 43123 / DSM 2839 / NBRC 102507 / CH34) (Ralstonia metallidurans): ssuB (Q1LNM0)
- Cupriavidus necator (strain ATCC 17699 / DSM 428 / KCTC 22496 / NCIMB 10442 / H16 / Stanier 337) (Ralstonia eutropha): ssuB (Q0K9I2)
- Cupriavidus pinatubonensis (strain JMP 134 / LMG 1197) (Cupriavidus necator (strain JMP 134)): ssuB (Q46ZU5)
- Delftia acidovorans (Pseudomonas acidovorans) (Comamonas acidovorans): ssuB (Q8RLB6)
- Escherichia coli (strain K12): ssuB (P0AAI1)
- Escherichia coli (strain UTI89 / UPEC): ssuB (Q1RDS4)
- Escherichia coli O157:H7: ssuB (P0AAI2)
- Escherichia coli O1:K1 / APEC: ssuB (A1A9L0)
- Escherichia coli O6:H1 (strain CFT073 / ATCC 700928 / UPEC): ssuB (Q8FJ95)
- Escherichia coli O6:K15:H31 (strain 536 / UPEC): ssuB (Q0TJC1)
- Frankia alni (strain DSM 45986 / CECT 9034 / ACN14a): ssuB1 (Q0RT43), ssuB2 (Q0RKH4)
- Frankia casuarinae (strain DSM 45818 / CECT 9043 / HFP020203 / CcI3): ssuB (Q2JGF5)
- Granulibacter bethesdensis (strain ATCC BAA-1260 / CGDNIH1): ssuB (Q0BUR6)
- Mesorhizobium japonicum (strain LMG 29417 / CECT 9101 / MAFF 303099) (Mesorhizobium loti (strain MAFF 303099)): ssuB1 (Q98DT6), ssuB2 (Q981Y8)
- Mycobacterium avium (strain 104): ssuB (A0QFE1)
- Mycobacterium sp. (strain MCS): ssuB (Q1B8U4)
- Mycolicibacterium paratuberculosis (strain ATCC BAA-968 / K-10) (Mycobacterium paratuberculosis): ssuB (Q73YZ5)
- Nocardia farcinica (strain IFM 10152): ssuB1 (Q5Z0P5), ssuB2 (Q5YYR7), ssuB3 (Q5YRK2)
- Paraburkholderia xenovorans (strain LB400): ssuB1 (Q13ZK7), ssuB2 (Q13RD3), ssuB3 (Q13GD4)
- Paracoccus denitrificans (strain Pd 1222): ssuB1 (A1B9H9), ssuB2 (A1BC20)
- Pectobacterium atrosepticum (strain SCRI 1043 / ATCC BAA-672) (Erwinia carotovora subsp. atroseptica): ssuB (Q6CYU2)
- Pseudomonas aeruginosa (strain ATCC 15692 / DSM 22644 / CIP 104116 / JCM 14847 / LMG 12228 / 1C / PRS 101 / PAO1): ssuB1 (Q9HYG4), ssuB2 (Q9HYF9)
- Pseudomonas aeruginosa (strain UCBPP-PA14): ssuB1 (Q02QT6), ssuB2 (Q02QT1)
- Pseudomonas entomophila (strain DSM 28517 / CCUG 61470 / CECT 7985 / L48): ssuB (Q1IGL4)
- Pseudomonas fluorescens (strain ATCC BAA-477 / NRRL B-23932 / Pf-5): ssuB1 (Q4KGX6), ssuB2 (Q4K441)
- Pseudomonas fluorescens (strain Pf0-1): ssuB (Q3K506)
- Pseudomonas putida (Arthrobacter siderocapsulatus): ssuB (Q8KZQ6)
- Pseudomonas putida (strain ATCC 47054 / DSM 6125 / CFBP 8728 / NCIMB 11950 / KT2440): ssuB (Q88R93)
- Pseudomonas savastanoi pv. phaseolicola (strain 1448A / Race 6) (Pseudomonas syringae pv. phaseolicola (strain 1448A / Race 6)): ssuB1 (Q48IB9), ssuB2 (Q48FT0), ssuB3 (Q48CA0)
- Pseudomonas syringae pv. syringae (strain B728a): ssuB1 (Q4ZTG9), ssuB2 (Q4ZQE3), ssuB3 (Q4ZLS1)
- Pseudomonas syringae pv. tomato (strain ATCC BAA-871 / DC3000): ssuB1 (Q885N4), ssuB2 (Q881U6), ssuB3 (Q87UI3)
- Ralstonia nicotianae (strain ATCC BAA-1114 / GMI1000) (Ralstonia solanacearum): ssuB (Q8XZQ4)
- Rhizobium johnstonii (strain DSM 114642 / LMG 32736 / 3841) (Rhizobium leguminosarum bv. viciae): ssuB1 (Q1MFL8), ssuB2 (Q1M7A6)
- Rhodococcus jostii (strain RHA1): ssuB1 (Q0SK28), ssuB2 (Q0S6U9), ssuB3 (Q0S0X2)
- Rhodopseudomonas palustris (strain ATCC BAA-98 / CGA009): ssuB (Q6N6K5)
- Rhodopseudomonas palustris (strain BisA53): ssuB (Q07LQ4)
- Shigella flexneri: ssuB (Q83LN2)
- Shigella flexneri serotype 5b (strain 8401): ssuB (Q0T6A8)
- Shigella sonnei (strain Ss046): ssuB (Q3Z3I7)
- Shouchella clausii (strain KSM-K16) (Alkalihalobacillus clausii): ssuB1 (Q5WKG4), ssuB2 (Q5WCI1), ssuB3 (Q5WBL0)
- Streptomyces avermitilis (strain ATCC 31267 / DSM 46492 / JCM 5070 / NBRC 14893 / NCIMB 12804 / NRRL 8165 / MA-4680): ssuB1 (Q82MV1), ssuB2 (Q82CD3)
- Trichormus variabilis (strain ATCC 29413 / PCC 7937) (Anabaena variabilis): ssuB (Q3M5J9)
- Xanthomonas citri pv. citri (strain 306): ssuB1 (Q8PP41), ssuB2 (Q8PHQ3)
- Yersinia pestis: ssuB (Q74PI5)
- Yersinia pestis bv. Antiqua (strain Antiqua): ssuB (Q1C1S0)
- Yersinia pestis bv. Antiqua (strain Nepal516): ssuB (Q1CDR0)
- Yersinia pseudotuberculosis serotype I (strain IP32953): ssuB (Q665B6)
- Zymomonas mobilis subsp. mobilis (strain ATCC 31821 / ZM4 / CP4): ssuB (Q5NN23)
